EC 2.1.1.170: 16S rRNA (guanine(527)-N(7))-methyltransferase

Class: Transferases (EC 2.-.-.-) > Transferring one-carbon groups (EC 2.1.-.-) > Methyltransferases (EC 2.1.1.-)
Reaction catalysed:
- guanosine(527) in 16S rRNA + S-adenosyl-L-methionine = N(7)-methylguanosine(527) in 16S rRNA + S-adenosyl-L-homocysteine
Rhea reactions: guanosine(527) in 16S rRNA + S-adenosyl-L-methionine = N(7)-methylguanosine(527) in 16S rRNA + S-adenosyl-L-homocysteine (RHEA:42732)
Comments:
- The enzyme specifically methylates guanine(527) at N(7) in 16S rRNA.

Swiss-Prot proteins (368 in 365 organisms):
- Acidiphilium cryptum (strain JF-5): rsmG (A5G167)
- Acidovorax ebreus (strain TPSY) (Diaphorobacter sp. (strain TPSY)): rsmG (B9M9W4)
- Acidovorax sp. (strain JS42): rsmG (A1W208)
- Acinetobacter baumannii (strain AB0057): rsmG (B7I508)
- Acinetobacter baumannii (strain AB307-0294): rsmG (B7H3N1)
- Acinetobacter baumannii (strain ACICU): rsmG (B2HZC3)
- Acinetobacter baumannii (strain ATCC 17978 / DSM 105126 / CIP 53.77 / LMG 1025 / NCDC KC755 / 5377): rsmG (A3M4Y3)
- Acinetobacter baumannii (strain AYE): rsmG (B0VCZ6)
- Acinetobacter baumannii (strain SDF): rsmG (B0VMY0)
- Acinetobacter baylyi (strain ATCC 33305 / BD413 / ADP1): rsmG (Q6F9W7)
- Actinobacillus pleuropneumoniae serotype 3 (strain JL03): rsmG (B0BRY0)
- Actinobacillus pleuropneumoniae serotype 5b (strain L20): rsmG (A3N2V2)
- Actinobacillus pleuropneumoniae serotype 7 (strain AP76): rsmG (B3H2Q1)
- Actinobacillus succinogenes (strain ATCC 55618 / DSM 22257 / CCUG 43843 / 130Z): rsmG (A6VL65)
- Aeromonas hydrophila subsp. hydrophila (strain ATCC 7966 / DSM 30187 / BCRC 13018 / CCUG 14551 / JCM 1027 / KCTC 2358 / NCIMB 9240 / NCTC 8049): rsmG (A0KQY8)
- Aeromonas salmonicida (strain A449): rsmG (A4STQ3)
- Agrobacterium fabrum (strain C58 / ATCC 33970) (Agrobacterium tumefaciens (strain C58)): rsmG (Q8UBM1)
- Albidiferax ferrireducens (strain ATCC BAA-621 / DSM 15236 / T118) (Rhodoferax ferrireducens): rsmG (Q21QL4)
- Alcanivorax borkumensis (strain ATCC 700651 / DSM 11573 / NCIMB 13689 / SK2): rsmG (Q0VKW4)
- Aliarcobacter butzleri (strain RM4018) (Arcobacter butzleri): rsmG (A8EU69)
- Aliivibrio fischeri (strain ATCC 700601 / ES114) (Vibrio fischeri): rsmG (Q5E1M7)
- Alkalilimnicola ehrlichii (strain ATCC BAA-1101 / DSM 17681 / MLHE-1): rsmG (Q0A4L8)
- Alteromonas mediterranea (strain DSM 17117 / CIP 110805 / LMG 28347 / Deep ecotype): rsmG (B4RS91)
- Anaeromyxobacter dehalogenans (strain 2CP-C): rsmG (Q2IHR2)
- Anaeromyxobacter dehalogenans (strain ATCC BAA-258 / DSM 21875 / 2CP-1): rsmG (B8JDK2)
- Anaeromyxobacter sp. (strain Fw109-5): rsmG (A7HIY6)
- Anaeromyxobacter sp. (strain K): rsmG (B4UKF8)
- Aromatoleum aromaticum (strain DSM 19018 / LMG 30748 / EbN1) (Azoarcus sp. (strain EbN1)): rsmG (Q5P4J7)
- Azoarcus olearius: rsmG (A1K1Q5)
- Azorhizobium caulinodans (strain ATCC 43989 / DSM 5975 / JCM 20966 / LMG 6465 / NBRC 14845 / NCIMB 13405 / ORS 571): rsmG (A8I267)
- Bartonella bacilliformis (strain ATCC 35685 / KC583 / Herrer 020/F12,63): rsmG (A1UQU8)
- Bartonella henselae (strain ATCC 49882 / DSM 28221 / CCUG 30454 / Houston 1) (Rochalimaea henselae): rsmG (Q6G1L0)
- Bartonella quintana (strain Toulouse) (Rochalimaea quintana): rsmG (Q6FYC0)
- Bartonella tribocorum (strain DSM 28219 / CCUG 45778 / CIP 105476 / IBS 506): rsmG (A9IZX8)
- Bdellovibrio bacteriovorus (strain ATCC 15356 / DSM 50701 / NCIMB 9529 / HD100): rsmG1 (Q6MQY9), rsmG2 (Q6MMJ3), rsmG3 (Q6MGL7)
- Bordetella avium (strain 197N): rsmG (Q2L2S3)
- Bordetella bronchiseptica (strain ATCC BAA-588 / NCTC 13252 / RB50) (Alcaligenes bronchisepticus): rsmG (Q7WRF0)
- Bordetella parapertussis (strain 12822 / ATCC BAA-587 / NCTC 13253): rsmG (Q7W2I0)
- Bordetella pertussis (strain Tohama I / ATCC BAA-589 / NCTC 13251): rsmG (Q7W0S9)
- Bordetella petrii (strain ATCC BAA-461 / DSM 12804 / CCUG 43448 / CIP 107267 / Se-1111R): rsmG (A9IJ46)
- Bradyrhizobium diazoefficiens (strain JCM 10833 / BCRC 13528 / IAM 13628 / NBRC 14792 / USDA 110): rsmG (Q89WP6)
- Bradyrhizobium sp. (strain BTAi1 / ATCC BAA-1182): rsmG (A5E8G9)
- Bradyrhizobium sp. (strain ORS 278): rsmG (A4YJT3)
- Brucella abortus (strain 2308): rsmG (Q2YR13)
- Brucella abortus (strain S19): rsmG (B2S959)
- Brucella abortus biovar 1 (strain 9-941): rsmG (Q57AJ8)
- Brucella anthropi (strain ATCC 49188 / DSM 6882 / CCUG 24695 / JCM 21032 / LMG 3331 / NBRC 15819 / NCTC 12168 / Alc 37) (Ochrobactrum anthropi): rsmG (A6WX78)
- Brucella canis (strain ATCC 23365 / NCTC 10854 / RM-666): rsmG (A9M9E3)
- Brucella melitensis biotype 1 (strain ATCC 23456 / CCUG 17765 / NCTC 10094 / 16M): rsmG (Q8YJS4)
- Brucella melitensis biotype 2 (strain ATCC 23457): rsmG (C0RFU8)
- Brucella ovis (strain ATCC 25840 / 63/290 / NCTC 10512): rsmG (A5VT18)
- Brucella suis (strain ATCC 23445 / NCTC 10510): rsmG (B0CJG0)
- Brucella suis biovar 1 (strain 1330): rsmG (Q8FY29)
- Burkholderia ambifaria (strain ATCC BAA-244 / DSM 16087 / CCUG 44356 / LMG 19182 / AMMD) (Burkholderia cepacia (strain AMMD)): rsmG (Q0BJM7)
- Burkholderia ambifaria (strain MC40-6): rsmG (B1YQK3)
- Burkholderia cenocepacia (strain ATCC BAA-245 / DSM 16553 / LMG 16656 / NCTC 13227 / J2315 / CF5610) (Burkholderia cepacia (strain J2315)): rsmG (B4E582)
- Burkholderia cenocepacia (strain HI2424): rsmG (A0K2X1)
- Burkholderia lata (strain ATCC 17760 / DSM 23089 / LMG 22485 / NCIMB 9086 / R18194 / 383): rsmG (Q39KY8)
- Burkholderia mallei (strain ATCC 23344): rsmG (Q62FS7)
- Burkholderia mallei (strain NCTC 10229): rsmG (A2S6K9)
- Burkholderia mallei (strain NCTC 10247): rsmG (A3MQI8)
- Burkholderia mallei (strain SAVP1): rsmG (A1V8U2)
- Burkholderia multivorans (strain ATCC 17616 / 249): rsmG (A9AJF2)
- Burkholderia orbicola (strain AU 1054): rsmG (Q1BR98)
- Burkholderia pseudomallei (strain 1106a): rsmG (A3P103)
- Burkholderia pseudomallei (strain 1710b): rsmG (Q3JXU8)
- Burkholderia pseudomallei (strain 668): rsmG (A3NF53)
- Burkholderia pseudomallei (strain K96243): rsmG (Q63PG9)
- Burkholderia thailandensis (strain ATCC 700388 / DSM 13276 / CCUG 48851 / CIP 106301 / E264): rsmG (Q2STD8)
- Burkholderia vietnamiensis (strain G4 / LMG 22486) (Burkholderia cepacia (strain R1808)): rsmG (A4JA23)
- Campylobacter concisus (strain 13826): rsmG (A7ZCL5)
- Campylobacter curvus (strain 525.92): rsmG (A7GZM1)
- Campylobacter fetus subsp. fetus (strain 82-40): rsmG (A0RR76)
- Campylobacter hominis (strain ATCC BAA-381 / DSM 21671 / CCUG 45161 / LMG 19568 / NCTC 13146 / CH001A): rsmG (A7I3X1)
- Campylobacter jejuni (strain RM1221): rsmG (Q5HUG5)
- Campylobacter jejuni subsp. doylei (strain ATCC BAA-1458 / RM4099 / 269.97): rsmG (A7H342)
- Campylobacter jejuni subsp. jejuni serotype O:2 (strain ATCC 700819 / NCTC 11168): rsmG (Q9PNU3)
- Campylobacter jejuni subsp. jejuni serotype O:23/36 (strain 81-176): rsmG (A1VZY5)
- Campylobacter jejuni subsp. jejuni serotype O:6 (strain 81116 / NCTC 11828): rsmG (A8FM46)
- Caulobacter sp. (strain K31): rsmG (B0T6E2)
- Caulobacter vibrioides (strain ATCC 19089 / CIP 103742 / CB 15) (Caulobacter crescentus): rsmG (P0CAW6)
- Caulobacter vibrioides (strain NA1000 / CB15N) (Caulobacter crescentus): rsmG (B8GW32)
- Cellvibrio japonicus (strain Ueda107) (Pseudomonas fluorescens subsp. cellulosa): rsmG (B3PIT7)
- Cereibacter sphaeroides (strain ATCC 17023 / DSM 158 / JCM 6121 / CCUG 31486 / LMG 2827 / NBRC 12203 / NCIMB 8253 / ATH 2.4.1.) (Rhodobacter sphaeroides): rsmG (Q3IYH5)
- Cereibacter sphaeroides (strain ATCC 17025 / ATH 2.4.3) (Rhodobacter sphaeroides): rsmG (A4WVY8)
- Cereibacter sphaeroides (strain ATCC 17029 / ATH 2.4.9) (Rhodobacter sphaeroides): rsmG (A3PNS5)
- Chelativorans sp. (strain BNC1): rsmG (Q11CN4)
- Chromobacterium violaceum (strain ATCC 12472 / DSM 30191 / JCM 1249 / CCUG 213 / NBRC 12614 / NCIMB 9131 / NCTC 9757 / MK): rsmG (Q7P0A5)
- Chromohalobacter israelensis (strain ATCC BAA-138 / DSM 3043 / CIP 106854 / NCIMB 13768 / 1H11) (Chromohalobacter salexigens): rsmG (Q1QSC0)
- Citrobacter koseri (strain ATCC BAA-895 / CDC 4225-83 / SGSC4696): rsmG (A8ACP6)
- Colwellia psychrerythraea (strain 34H / ATCC BAA-681) (Vibrio psychroerythus): rsmG (Q47U39)
- Coxiella burnetii (strain CbuG_Q212) (Coxiella burnetii (strain Q212)): rsmG (B6J2B9)
- Coxiella burnetii (strain CbuK_Q154) (Coxiella burnetii (strain Q154)): rsmG (B6J8V2)
- Coxiella burnetii (strain Dugway 5J108-111): rsmG (A9KBS7)
- Coxiella burnetii (strain RSA 331 / Henzerling II): rsmG (A9NBA9)
- Coxiella burnetii (strain RSA 493 / Nine Mile phase I): rsmG (P94614)
- Cronobacter sakazakii (strain ATCC BAA-894) (Enterobacter sakazakii): rsmG (A7MMW2)
- Cupriavidus metallidurans (strain ATCC 43123 / DSM 2839 / NBRC 102507 / CH34) (Ralstonia metallidurans): rsmG (Q1LHJ9)
- Cupriavidus necator (strain ATCC 17699 / DSM 428 / KCTC 22496 / NCIMB 10442 / H16 / Stanier 337) (Ralstonia eutropha): rsmG (Q0K5L7)
- Cupriavidus pinatubonensis (strain JMP 134 / LMG 1197) (Cupriavidus necator (strain JMP 134)): rsmG (Q46VX0)
- Dechloromonas aromatica (strain RCB): rsmG (Q478A1)
- Desulfotalea psychrophila (strain LSv54 / DSM 12343): rsmG (Q6ANR2)
- Dichelobacter nodosus (strain VCS1703A): rsmG (A5EXK3)
- Dinoroseobacter shibae (strain DSM 16493 / NCIMB 14021 / DFL 12): rsmG (A8LPC4)
- Ectopseudomonas mendocina (strain ymp) (Pseudomonas mendocina): rsmG (A4Y197)
- Edwardsiella ictaluri (strain 93-146): rsmG (C5BF32)
- Enterobacter sp. (strain 638): rsmG (A4WGE7)
- Erwinia tasmaniensis (strain DSM 17950 / CFBP 7177 / CIP 109463 / NCPPB 4357 / Et1/99): rsmG (B2VCB2)
- Erythrobacter litoralis (strain HTCC2594): rsmG (Q2N6I7)
- Escherichia coli (strain 55989 / EAEC): rsmG (B7L890)
- Escherichia coli (strain ATCC 8739 / DSM 1576 / NBRC 3972 / NCIMB 8545 / WDCM 00012 / Crooks): rsmG (B1IWZ8)
- Escherichia coli (strain K12 / DH10B): rsmG (B1X9W8)
- Escherichia coli (strain K12 / MC4100 / BW2952): rsmG (C4ZZ18)
- Escherichia coli (strain K12): rsmG (P0A6U5)
- Escherichia coli (strain SE11): rsmG (B6I3X7)
- Escherichia coli (strain SMS-3-5 / SECEC): rsmG (B1LL67)
- Escherichia coli (strain UTI89 / UPEC): rsmG (Q1R4J2)
- Escherichia coli O127:H6 (strain E2348/69 / EPEC): rsmG (B7UMK5)
- Escherichia coli O157:H7: rsmG (P0A6U7)
- Escherichia coli O157:H7 (strain EC4115 / EHEC): rsmG (B5YXE4)
- Escherichia coli O17:K52:H18 (strain UMN026 / ExPEC): rsmG (B7NF56)
- Escherichia coli O1:K1 / APEC: rsmG (A1AHS0)
- Escherichia coli O45:K1 (strain S88 / ExPEC): rsmG (B7MGG0)
- Escherichia coli O6:H1 (strain CFT073 / ATCC 700928 / UPEC): rsmG (P0A6U6)
- Escherichia coli O6:K15:H31 (strain 536 / UPEC): rsmG (Q0TAW9)
- Escherichia coli O7:K1 (strain IAI39 / ExPEC): rsmG (B7NR42)
- Escherichia coli O8 (strain IAI1): rsmG (B7M596)
- Escherichia coli O81 (strain ED1a): rsmG (B7N2H9)
- Escherichia coli O9:H4 (strain HS): rsmG (A8A6K3)
- Escherichia fergusonii (strain ATCC 35469 / DSM 13698 / CCUG 18766 / IAM 14443 / JCM 21226 / LMG 7866 / NBRC 102419 / NCTC 12128 / CDC 0568-73): rsmG (B7LK85)
- Francisella philomiragia subsp. philomiragia (strain ATCC 25017 / CCUG 19701 / FSC 153 / O#319-036): rsmG (B0TW44)
- Francisella tularensis subsp. holarctica (strain FTNF002-00 / FTA): rsmG (A7N992)
- Francisella tularensis subsp. holarctica (strain LVS): rsmG (Q2A5Y4)
- Francisella tularensis subsp. holarctica (strain OSU18): rsmG (Q0BP72)
- Francisella tularensis subsp. novicida (strain ATCC 15482 / CCUG 33449 / U112): rsmG (A0Q444)
- Francisella tularensis subsp. tularensis (strain FSC 198): rsmG (Q14FV3)
- Francisella tularensis subsp. tularensis (strain SCHU S4 / Schu 4): rsmG (Q5NEF0)
- Francisella tularensis subsp. tularensis (strain WY96-3418): rsmG (A4J072)
- Geobacter metallireducens (strain ATCC 53774 / DSM 7210 / GS-15): rsmG (Q39PR1)
- Geobacter sp. (strain M21): rsmG (C6DYR8)
- Geobacter sulfurreducens (strain ATCC 51573 / DSM 12127 / PCA): rsmG (Q746Q5)
- Geotalea uraniireducens (strain Rf4) (Geobacter uraniireducens): rsmG (A5G9V1)
- Gillisella ampelina (strain ATCC BAA-846 / DSM 112012 / S4) (Agrobacterium vitis): rsmG (B9JV51)
- Glaesserella parasuis serovar 5 (strain SH0165) (Haemophilus parasuis): rsmG (B8F6X2)
- Gluconacetobacter diazotrophicus (strain ATCC 49037 / DSM 5601 / CCUG 37298 / CIP 103539 / LMG 7603 / PAl5): rsmG (A9HE10)
- Gluconobacter oxydans (strain 621H) (Gluconobacter suboxydans): rsmG (Q5FS13)
- Granulibacter bethesdensis (strain ATCC BAA-1260 / CGDNIH1): rsmG (Q0BW94)
- Haemophilus ducreyi (strain 35000HP / ATCC 700724): rsmG (Q7VPP8)
- Haemophilus influenzae (strain 86-028NP): rsmG (Q4QN56)
- Haemophilus influenzae (strain ATCC 51907 / DSM 11121 / KW20 / Rd): rsmG (P44728)
- Haemophilus influenzae (strain PittEE): rsmG (A5UA03)
- Haemophilus influenzae (strain PittGG): rsmG (A5UGZ7)
- Hahella chejuensis (strain KCTC 2396): rsmG (Q2S6N0)
- Halorhodospira halophila (strain DSM 244 / SL1) (Ectothiorhodospira halophila (strain DSM 244 / SL1)): rsmG (A1WSY4)
- Helicobacter acinonychis (strain Sheeba): rsmG (Q17WP3)
- Helicobacter bizzozeronii: rsmG (Q8GHA0)
- Helicobacter hepaticus (strain ATCC 51449 / 3B1): rsmG (Q7VG38)
- Helicobacter pylori (strain ATCC 700392 / 26695) (Campylobacter pylori): rsmG (O25703)
- Helicobacter pylori (strain HPAG1): rsmG (Q1CUC1)
- Helicobacter pylori (strain J99 / ATCC 700824) (Campylobacter pylori J99): rsmG (Q9ZM61)
- Herminiimonas arsenicoxydans: rsmG (A4GAI1)
- Histophilus somni (strain 129Pt) (Haemophilus somnus): rsmG (Q0I5W5)
- Histophilus somni (strain 2336) (Haemophilus somnus): rsmG (B0UWH2)
- Hydrogenovibrio crunogenus (strain DSM 25203 / XCL-2) (Thiomicrospira crunogena): rsmG (Q31DK9)
- Hyphomonas neptunium (strain ATCC 15444): rsmG (Q0BWB0)
- Idiomarina loihiensis (strain ATCC BAA-735 / DSM 15497 / L2-TR): rsmG (Q5QZI9)
- Jannaschia sp. (strain CCS1): rsmG (Q28VZ4)
- Janthinobacterium sp. (strain Marseille) (Minibacterium massiliensis): rsmG (A6T481)
- Klebsiella pneumoniae subsp. pneumoniae (strain ATCC 700721 / MGH 78578): rsmG (A6TG44)
- Klebsiella variicola (strain 342) (Klebsiella pneumoniae): rsmG (B5XZL6)
- Laribacter hongkongensis (strain HLHK9): rsmG (C1D5H2)
- Lawsonia intracellularis (strain PHE/MN1-00): rsmG (Q1MR90)
- Legionella pneumophila (strain Corby): rsmG (A5II63)
- Legionella pneumophila (strain Lens): rsmG (Q5WSS3)
- Legionella pneumophila (strain Paris): rsmG (Q5X0Z7)
- Legionella pneumophila subsp. pneumophila (strain Philadelphia 1 / ATCC 33152 / DSM 7513): rsmG (Q5ZRJ1)
- Leptothrix cholodnii (strain ATCC 51168 / LMG 8142 / SP-6) (Leptothrix discophora (strain SP-6)): rsmG (B1XYL2)
- Magnetococcus marinus (strain ATCC BAA-1437 / JCM 17883 / MC-1): rsmG (A0LE46)
- Mannheimia succiniciproducens (strain KCTC 0769BP / MBEL55E): rsmG (Q65Q00)
- Maricaulis maris (strain MCS10) (Caulobacter maris): rsmG (Q0AKF0)
- Marinobacter nauticus (strain ATCC 700491 / DSM 11845 / VT8) (Marinobacter aquaeolei): rsmG (A1U7I4)
- Marinomonas sp. (strain MWYL1): rsmG (A6W3T8)
- Mesorhizobium japonicum (strain LMG 29417 / CECT 9101 / MAFF 303099) (Mesorhizobium loti (strain MAFF 303099)): rsmG (Q98DZ2)
- Methylibium petroleiphilum (strain ATCC BAA-1232 / LMG 22953 / PM1): rsmG (A2SMF0)
- Methylobacillus flagellatus (strain ATCC 51484 / DSM 6875 / VKM B-1610 / KT): rsmG (Q1GXM0)
- Methylobacterium nodulans (strain LMG 21967 / CNCM I-2342 / ORS 2060): rsmG (B8IHZ7)
- Methylobacterium radiotolerans (strain ATCC 27329 / DSM 1819 / JCM 2831 / NBRC 15690 / NCIMB 10815 / 0-1): rsmG (B1M187)
- Methylobacterium sp. (strain 4-46): rsmG (B0UJI7)
- Methylococcus capsulatus (strain ATCC 33009 / NCIMB 11132 / Bath): rsmG (Q60CS4)
- Methylorubrum extorquens (strain CM4 / NCIMB 13688) (Methylobacterium extorquens): rsmG (B7KV55)
- Methylorubrum extorquens (strain PA1) (Methylobacterium extorquens): rsmG (A9W327)
- Methylorubrum populi (strain ATCC BAA-705 / NCIMB 13946 / BJ001) (Methylobacterium populi): rsmG (B1ZGG1)
- Myxococcus xanthus (strain DK1622): rsmG (Q1CVH7)
- Neisseria gonorrhoeae (strain ATCC 700825 / FA 1090): rsmG (Q5F5X7)
- Neisseria gonorrhoeae (strain NCCP11945): rsmG (B4RR25)
- Neisseria meningitidis serogroup A / serotype 4A (strain DSM 15465 / Z2491): rsmG (Q9JX38)
- Neisseria meningitidis serogroup B (strain ATCC BAA-335 / MC58): rsmG (Q9K1G3)
- Neisseria meningitidis serogroup C (strain 053442): rsmG (A9M3R8)
- Neisseria meningitidis serogroup C / serotype 2a (strain ATCC 700532 / DSM 15464 / FAM18): rsmG (A1KRM2)
- Nitratidesulfovibrio vulgaris (strain ATCC 29579 / DSM 644 / CCUG 34227 / NCIMB 8303 / VKM B-1760 / Hildenborough) (Desulfovibrio vulgaris): rsmG (Q72CN3)
- Nitratidesulfovibrio vulgaris (strain DP4) (Desulfovibrio vulgaris): rsmG (A1VEG3)
- Nitratiruptor sp. (strain SB155-2): rsmG (A6Q1W3)
- Nitrobacter hamburgensis (strain DSM 10229 / NCIMB 13809 / X14): rsmG (Q1QRZ2)
- Nitrobacter winogradskyi (strain ATCC 25391 / DSM 10237 / CIP 104748 / NCIMB 11846 / Nb-255): rsmG (Q3SWH7)
- Nitrosococcus oceani (strain ATCC 19707 / BCRC 17464 / JCM 30415 / NCIMB 11848 / C-107): rsmG (Q3J6M1)
- Nitrosomonas europaea (strain ATCC 19718 / CIP 103999 / KCTC 2705 / NBRC 14298): rsmG (Q82S79)
- Nitrosomonas eutropha (strain DSM 101675 / C91 / Nm57): rsmG (Q0ADD7)
- Nitrosospira multiformis (strain ATCC 25196 / NCIMB 11849 / C 71): rsmG (Q2Y5B5)
- Novosphingobium aromaticivorans (strain ATCC 700278 / DSM 12444 / CCUG 56034 / CIP 105152 / NBRC 16084 / F199): rsmG (Q2GC39)
- Oleidesulfovibrio alaskensis (strain ATCC BAA-1058 / DSM 17464 / G20) (Desulfovibrio alaskensis): rsmG (Q30Z06)
- Orientia tsutsugamushi (strain Boryong) (Rickettsia tsutsugamushi): rsmG (A5CDU7)
- Orientia tsutsugamushi (strain Ikeda) (Rickettsia tsutsugamushi): rsmG (B3CQX7)
- Paraburkholderia xenovorans (strain LB400): rsmG (Q13SP1)
- Paracidovorax citrulli (strain AAC00-1) (Acidovorax citrulli): rsmG (A1TI79)
- Paracoccus denitrificans (strain Pd 1222): rsmG (A1AXX8)
- Paramagnetospirillum magneticum (strain ATCC 700264 / AMB-1) (Magnetospirillum magneticum): rsmG (Q2WBG8)
- Parvibaculum lavamentivorans (strain DS-1 / DSM 13023 / NCIMB 13966): rsmG (A7HSL2)
- Pasteurella multocida (strain Pm70): rsmG (P57946)
- Pectobacterium atrosepticum (strain SCRI 1043 / ATCC BAA-672) (Erwinia carotovora subsp. atroseptica): rsmG (Q6CYI7)
- Pectobacterium carotovorum subsp. carotovorum (strain PC1): rsmG (C6DJG4)
- Pelagibacter ubique (strain HTCC1062): rsmG (Q4FNR5)
- Pelobacter propionicus (strain DSM 2379 / NBRC 103807 / OttBd1): rsmG (A1AV41)
- Photobacterium profundum (strain SS9): rsmG (Q6LLF8)
- Photorhabdus laumondii subsp. laumondii (strain DSM 15139 / CIP 105565 / TT01) (Photorhabdus luminescens subsp. laumondii): rsmG (Q7NA87)
- Polaromonas naphthalenivorans (strain CJ2): rsmG (A1VIB2)
- Polaromonas sp. (strain JS666 / ATCC BAA-500): rsmG (Q12HF1)
- Polynucleobacter asymbioticus (strain DSM 18221 / CIP 109841 / QLW-P1DMWA-1) (Polynucleobacter necessarius subsp. asymbioticus): rsmG (A4SUS4)
- Pseudoalteromonas atlantica (strain T6c / ATCC BAA-1087): rsmG (Q15MT4)
- Pseudoalteromonas translucida (strain TAC 125): rsmG (Q3IK40)
- Pseudomonas aeruginosa (strain ATCC 15692 / DSM 22644 / CIP 104116 / JCM 14847 / LMG 12228 / 1C / PRS 101 / PAO1): rsmG (Q9HT10)
- Pseudomonas aeruginosa (strain LESB58): rsmG (B7V7A1)
- Pseudomonas aeruginosa (strain UCBPP-PA14): rsmG (Q02DE4)
- Pseudomonas entomophila (strain DSM 28517 / CCUG 61470 / CECT 7985 / L48): rsmG (Q1I2H7)
- Pseudomonas fluorescens (strain ATCC BAA-477 / NRRL B-23932 / Pf-5): rsmG (Q4K3A0)
- Pseudomonas fluorescens (strain Pf0-1): rsmG (Q3K431)
- Pseudomonas paraeruginosa (strain DSM 24068 / PA7) (Pseudomonas aeruginosa (strain PA7)): rsmG (A6VF42)
- Pseudomonas putida (Arthrobacter siderocapsulatus): rsmG (P0A125)
- Pseudomonas putida (strain ATCC 47054 / DSM 6125 / CFBP 8728 / NCIMB 11950 / KT2440): rsmG (P0A124)
- Pseudomonas putida (strain ATCC 700007 / DSM 6899 / JCM 31910 / BCRC 17059 / LMG 24140 / F1): rsmG (A5WBB3)
- Pseudomonas putida (strain GB-1): rsmG (B0KRB8)
- Pseudomonas putida (strain W619): rsmG (B1JFV1)
- Pseudomonas savastanoi pv. phaseolicola (strain 1448A / Race 6) (Pseudomonas syringae pv. phaseolicola (strain 1448A / Race 6)): rsmG (Q48BF5)
- Pseudomonas syringae pv. syringae (strain B728a): rsmG (Q4ZL14)
- Pseudomonas syringae pv. tomato (strain ATCC BAA-871 / DC3000): rsmG (Q87TS4)
- Psychrobacter arcticus (strain DSM 17307 / VKM B-2377 / 273-4): rsmG (Q4FS37)
- Psychrobacter cryohalolentis (strain ATCC BAA-1226 / DSM 17306 / VKM B-2378 / K5): rsmG (Q1QBW5)
- Psychrobacter sp. (strain PRwf-1): rsmG (A5WFA2)
- Psychromonas ingrahamii (strain DSM 17664 / CCUG 51855 / 37): rsmG (A1T0Z9)
- Ralstonia nicotianae (strain ATCC BAA-1114 / GMI1000) (Ralstonia solanacearum): rsmG (Q8XU66)
- Rhizobium etli (strain ATCC 51251 / DSM 11541 / JCM 21823 / NBRC 15573 / CFN 42): rsmG (Q2K2S2)
- Rhizobium etli (strain CIAT 652): rsmG (B3PS51)
- Rhizobium johnstonii (strain DSM 114642 / LMG 32736 / 3841) (Rhizobium leguminosarum bv. viciae): rsmG (Q1MA20)
- Rhizobium leguminosarum bv. trifolii (strain WSM2304): rsmG (B5ZV45)
- Rhizobium meliloti (strain 1021) (Ensifer meliloti) (Sinorhizobium meliloti): rsmG (Q92KW3)
- Rhizobium rhizogenes (strain K84 / ATCC BAA-868) (Agrobacterium radiobacter): rsmG (B9JEW2)
- Rhizorhabdus wittichii (strain DSM 6014 / CCUG 31198 / JCM 15750 / NBRC 105917 / EY 4224 / RW1) (Sphingomonas wittichii): rsmG (A5VA84)
- Rhodopseudomonas palustris (strain ATCC BAA-98 / CGA009): rsmG (Q6ND16)
- Rhodopseudomonas palustris (strain BisA53): rsmG (Q07UP0)
- Rhodopseudomonas palustris (strain BisB18): rsmG (Q21CM2)
- Rhodopseudomonas palustris (strain BisB5): rsmG (Q13E20)
- Rhodopseudomonas palustris (strain HaA2): rsmG (Q2J359)
- Rhodopseudomonas palustris (strain TIE-1): rsmG (B3Q8A6)
- Rhodospirillum centenum (strain ATCC 51521 / SW): rsmG (B6IV59)
- Rhodospirillum rubrum (strain ATCC 11170 / ATH 1.1.1 / DSM 467 / LMG 4362 / NCIMB 8255 / S1): rsmG (Q2RN75)
- Rickettsia africae (strain ESF-5): rsmG (C3PM95)
- Rickettsia akari (strain Hartford): rsmG (A8GM00)
- Rickettsia bellii (strain OSU 85-389): rsmG (A8GUR2)
- Rickettsia bellii (strain RML369-C): rsmG (Q1RGT2)
- Rickettsia conorii (strain ATCC VR-613 / Malish 7): rsmG (Q92JI2)
- Rickettsia felis (strain ATCC VR-1525 / URRWXCal2) (Rickettsia azadi): rsmG (Q4UN89)
- Rickettsia massiliae (strain Mtu5): rsmG (A8F0G4)
- Rickettsia prowazekii (strain Madrid E): rsmG (Q9ZE89)
- Rickettsia rickettsii (strain Iowa): rsmG (B0BW04)
- Rickettsia rickettsii (strain Sheila Smith): rsmG (A8GQL8)
- Rickettsia typhi (strain ATCC VR-144 / Wilmington): rsmG (Q68XT1)
- Roseobacter denitrificans (strain ATCC 33942 / OCh 114) (Erythrobacter sp. (strain OCh 114)) (Roseobacter denitrificans): rsmG (Q16CZ7)
- Ruegeria pomeroyi (strain ATCC 700808 / DSM 15171 / DSS-3) (Silicibacter pomeroyi): rsmG (Q5LWF2)
- Ruegeria sp. (strain TM1040) (Silicibacter sp.): rsmG (Q1GCL8)
- Ruthia magnifica subsp. Calyptogena magnifica: rsmG (A1AVB2)
- Saccharophagus degradans (strain 2-40 / ATCC 43961 / DSM 17024): rsmG (Q21DG3)
- Salmonella agona (strain SL483): rsmG (B5EZ06)
- Salmonella arizonae (strain ATCC BAA-731 / CDC346-86 / RSK2980): rsmG (A9MJR0)
- Salmonella choleraesuis (strain SC-B67): rsmG (Q57HX0)
- Salmonella dublin (strain CT_02021853): rsmG (B5FN43)
- Salmonella heidelberg (strain SL476): rsmG (B4TAY2)
- Salmonella newport (strain SL254): rsmG (B4SYE1)
- Salmonella paratyphi A (strain AKU_12601): rsmG (B5BIP4)
- Salmonella paratyphi A (strain ATCC 9150 / SARB42): rsmG (Q5PJX2)
- Salmonella paratyphi B (strain ATCC BAA-1250 / SPB7): rsmG (A9MXB7)
- Salmonella schwarzengrund (strain CVM19633): rsmG (B4TN41)
- Salmonella typhi: rsmG (P64238)
- Salmonella typhimurium (strain LT2 / SGSC1412 / ATCC 700720): rsmG (P64237)
- Serratia proteamaculans (strain 568): rsmG (A8GLL1)
- Shewanella amazonensis (strain ATCC BAA-1098 / SB2B): rsmG (A1SBV0)
- Shewanella baltica (strain OS155 / ATCC BAA-1091): rsmG (A3DAS4)
- Shewanella baltica (strain OS185): rsmG (A6WUK0)
- Shewanella baltica (strain OS195): rsmG (A9KX16)
- Shewanella baltica (strain OS223): rsmG (B8EDW0)
- Shewanella denitrificans (strain OS217 / ATCC BAA-1090 / DSM 15013): rsmG (Q12HP1)
- Shewanella frigidimarina (strain NCIMB 400): rsmG (Q07VT4)
- Shewanella halifaxensis (strain HAW-EB4): rsmG (B0TQG4)
- Shewanella loihica (strain ATCC BAA-1088 / PV-4): rsmG (A3QJS0)
- Shewanella oneidensis (strain ATCC 700550 / JCM 31522 / CIP 106686 / LMG 19005 / NCIMB 14063 / MR-1): rsmG (Q8E8B0)
- Shewanella pealeana (strain ATCC 700345 / ANG-SQ1): rsmG (A8HAH3)
- Shewanella piezotolerans (strain WP3 / JCM 13877): rsmG (B8CVV5)
- Shewanella putrefaciens (strain CN-32 / ATCC BAA-453): rsmG (A4YCI8)
- Shewanella sediminis (strain HAW-EB3): rsmG (A8G1X5)
- Shewanella sp. (strain ANA-3): rsmG (A0KR27)
- Shewanella sp. (strain MR-4): rsmG (Q0HD69)
- Shewanella sp. (strain MR-7): rsmG (Q0HPF1)
- Shewanella sp. (strain W3-18-1): rsmG (A1RQC0)
- Shewanella woodyi (strain ATCC 51908 / MS32): rsmG (B1KQ44)
- Shigella boydii serotype 18 (strain CDC 3083-94 / BS512): rsmG (B2TUN5)
- Shigella boydii serotype 4 (strain Sb227): rsmG (Q31UN9)
- Shigella dysenteriae serotype 1 (strain Sd197): rsmG (Q329S9)
- Shigella flexneri: rsmG (Q83PJ7)
- Shigella flexneri serotype 5b (strain 8401): rsmG (Q0SYT6)
- Shigella sonnei (strain Ss046): rsmG (Q3YVP4)
- Sinorhizobium fredii (strain NBRC 101917 / NGR234): rsmG (C3MB65)
- Sinorhizobium medicae (strain WSM419) (Ensifer medicae): rsmG (A6UEE7)
- Sodalis glossinidius (strain morsitans): rsmG (Q2NQ94)
- Sorangium cellulosum (strain So ce56) (Polyangium cellulosum (strain So ce56)): rsmG (A9GCQ1)
- Sphingopyxis alaskensis (strain DSM 13593 / LMG 18877 / RB2256) (Sphingomonas alaskensis): rsmG (Q1GP62)
- Stenotrophomonas maltophilia (strain K279a): rsmG (B2FNF9)
- Stenotrophomonas maltophilia (strain R551-3): rsmG (B4SNP6)
- Stutzerimonas stutzeri (strain A1501) (Pseudomonas stutzeri): rsmG (A4VS72)
- Sulfurimonas denitrificans (strain ATCC 33889 / DSM 1251) (Thiomicrospira denitrificans (strain ATCC 33889 / DSM 1251)): rsmG (Q30TL7)
- Sulfurovum sp. (strain NBC37-1): rsmG (A6QC07)
- Syntrophobacter fumaroxidans (strain DSM 10017 / MPOB): rsmG1 (A0LLH7), rsmG2 (A0LHE3)
- Syntrophotalea carbinolica (strain DSM 2380 / NBRC 103641 / GraBd1) (Pelobacter carbinolicus): rsmG (Q39ZT2)
- Syntrophus aciditrophicus (strain SB): rsmG (Q2LY85)
- Thermus thermophilus (strain ATCC 27634 / DSM 579 / HB8): rsmG (Q9LCY2)
- Thiobacillus denitrificans (strain ATCC 25259 / T1): rsmG (Q3SF56)
- Verminephrobacter eiseniae (strain EF01-2): rsmG (A1WGT3)
- Vibrio atlanticus (strain LGP32) (Vibrio splendidus (strain Mel32)): rsmG (B7VN06)
- Vibrio campbellii (strain ATCC BAA-1116): rsmG (A7N0X5)
- Vibrio cholerae serotype O1 (strain ATCC 39315 / El Tor Inaba N16961): rsmG (Q9KNG5)
- Vibrio cholerae serotype O1 (strain ATCC 39541 / Classical Ogawa 395 / O395): rsmG (A5F469)
- Vibrio cholerae serotype O1 (strain M66-2): rsmG (C3LSJ9)
- Vibrio parahaemolyticus serotype O3:K6 (strain RIMD 2210633): rsmG (Q87K99)
- Vibrio vulnificus (strain CMCP6): rsmG (Q8DDH8)
- Vibrio vulnificus (strain YJ016): rsmG (Q7MGH0)
- Wolinella succinogenes (strain ATCC 29543 / DSM 1740 / CCUG 13145 / JCM 31913 / LMG 7466 / NCTC 11488 / FDC 602W) (Vibrio succinogenes): rsmG (Q7M9J8)
- Xanthomonas campestris pv. campestris (strain 8004): rsmG (Q4UP54)
- Xanthomonas campestris pv. campestris (strain ATCC 33913 / DSM 3586 / NCPPB 528 / LMG 568 / P 25): rsmG (Q8P3N0)
- Xanthomonas campestris pv. campestris (strain B100): rsmG (B0RYS0)
- Xanthomonas citri pv. citri (strain 306): rsmG (Q8PF23)
- Xanthomonas euvesicatoria pv. vesicatoria (strain 85-10) (Xanthomonas campestris pv. vesicatoria): rsmG (Q3BML8)
- Xanthomonas oryzae pv. oryzae (strain KACC10331 / KXO85): rsmG (Q5GU13)
- Xanthomonas oryzae pv. oryzae (strain MAFF 311018): rsmG (Q2NXD0)
- Xanthomonas oryzae pv. oryzae (strain PXO99A): rsmG (B2SU21)
- Xylella fastidiosa (strain 9a5c): rsmG (Q9PC50)
- Xylella fastidiosa (strain M23): rsmG (B2I4Q1)
- Xylella fastidiosa (strain Temecula1 / ATCC 700964): rsmG (Q87D24)
- Yersinia enterocolitica serotype O:8 / biotype 1B (strain NCTC 13174 / 8081): rsmG (A1JTD7)
- Yersinia pestis: rsmG (Q8Z9R9)
- Yersinia pestis (strain Pestoides F): rsmG (A4TSI5)
- Yersinia pestis bv. Antiqua (strain Angola): rsmG (A9R5U7)
- Yersinia pestis bv. Antiqua (strain Antiqua): rsmG (Q1C087)
- Yersinia pestis bv. Antiqua (strain Nepal516): rsmG (Q1CCG7)
- Yersinia pseudotuberculosis serotype I (strain IP32953): rsmG (Q663Q0)
- Yersinia pseudotuberculosis serotype IB (strain PB1/+): rsmG (B2K7J3)
- Yersinia pseudotuberculosis serotype O:1b (strain IP 31758): rsmG (A7FPE8)
- Yersinia pseudotuberculosis serotype O:3 (strain YPIII): rsmG (B1JR33)
- Zymomonas mobilis subsp. mobilis (strain ATCC 31821 / ZM4 / CP4): rsmG (Q5NL06)
